CRC_model_20230321 (GINsim logical model, repository saran-pankaew/CRC_model)


Species
- CDK1: levels 0-1
- CDK2: levels 0-1
- Proliferation: levels 0-1
- CASP3: levels 0-1
- BCL2: levels 0-1
- Apoptosis: levels 0-1
- ATR: levels 0-1
- ATM: levels 0-1
- RS: levels 0-1. It seems that this node only needs the activation from CDC6... We have to think more of the way to better parameterized this node...
- Mitotic_Catastrophe: levels 0-1
- NFkB: levels 0-1
- LEF1: levels 0-1
- Survival: levels 0-1
- FGFR: levels 0-1; fixed
- EGF: levels 0-1; fixed
- TGFb: levels 0-1; fixed
- DSB_SSB: levels 0-1; fixed
- RAS: levels 0-1
- EGFR: levels 0-1
- SOS1: levels 0-1
- BRAF: levels 0-1
- ERK_1_2: levels 0-1
- MEK_1_2: levels 0-1
- p38: levels 0-1
- TP53: levels 0-1
- TAK1: levels 0-1
- CHEK1: levels 0-1
- MK2: levels 0-1
- CDC25B_C: levels 0-1
- CHEK2: levels 0-1
- CDC25A: levels 0-1
- CDK4_6: levels 0-1
- MYC: levels 0-1
- CDKN1A: levels 0-1
- Wnt: levels 0-1; fixed
- JNK: levels 0-1
- AKT: levels 0-1
- MTORC1: levels 0-1
- p21: levels 0-1
- GSK3B: levels 0-1
- CHUK: levels 0-1
- STAT3: levels 0-1
- S6: levels 0-1
- PI3K: levels 0-1
- MTORC2: levels 0-1
- IFNAR: levels 0-1
- NLK: levels 0-1
- IkB: levels 0-1
- CASP8: levels 0-1
- TRAF6: levels 0-1
- SMAD4: levels 0-1
- CDC6: levels 0-1
- bCAT: levels 0-1
- JUN: levels 0-1
- TNF: levels 0-1; fixed
- IRAK4: levels 0-1
- IKK: levels 0-1
- IL6: levels 0-1; fixed
- JAK: levels 0-1
- PTPN1: levels 0-1
- BCL2L11: levels 0-1
- FOXO1: levels 0-1
- IFNA: levels 0-1; fixed
- FADD: levels 0-1
- PDK1: levels 0-1
- IL1R1: levels 0-1; fixed
- MYD88: levels 0-1
- DNA_repair: levels 0-1
- PLK1: levels 0-1
- PKMYT1: levels 0-1
- Wee1: levels 0-1
- pRB: levels 0-1
- E2F1: levels 0-1
- APC: levels 0-1

Logical rules
- CDK1: level 1 if active inputs are exactly {CDC25A, CDK2}; level 1 if active inputs are exactly {CDC25B_C, CDK2}; level 1 if active inputs are exactly {CDC25B_C, CDC25A, CDK2}; otherwise 0
   inputs: CDC25B_C (activates), CDC25A (activates), CDK2 (activates), Wee1 (inhibits), PKMYT1 (inhibits)
- CDK2: level 1 if (CDC25A or E2F1) and CDK4_6 and not CDKN1A and not p21; otherwise 0
   inputs: p21 (inhibits), CDK4_6 (activates), E2F1 (activates), CDKN1A (inhibits), CDC25A (activates), MYC (activates)
- Proliferation: level 1 if active inputs are exactly {CDK2}; level 1 if active inputs are exactly {CDK1}; level 1 if active inputs are exactly {CDK1, CDK2}; otherwise 0
   inputs: CDK1 (activates), CDK2 (activates)
- CASP3: level 1 if active inputs are exactly {CASP8}; level 1 if active inputs are exactly {TP53}; level 1 if active inputs are exactly {TP53, CASP8}; otherwise 0
   inputs: p38 (inhibits), CASP8 (activates), TP53 (activates), AKT (inhibits)
- BCL2: level 1 if active inputs are exactly {JNK}; level 1 if active inputs are exactly {ERK_1_2}; level 1 if active inputs are exactly {ERK_1_2, JNK}; otherwise 0
   inputs: JNK (activates), BCL2L11 (inhibits), ERK_1_2 (activates)
- Apoptosis: level 1 if active inputs are exactly {CASP3}; otherwise 0
   inputs: BCL2 (inhibits), CASP3 (activates)
- ATR: level 1 if active inputs are exactly {DSB_SSB}; otherwise 0
   inputs: DSB_SSB (activates)
- ATM: level 1 if active inputs are exactly {DSB_SSB}; otherwise 0
   inputs: DSB_SSB (activates)
- RS: level 1 if active inputs are exactly {CDC6}; otherwise 0
   inputs: CDC6 (activates), CHEK1 (inhibits)
- Mitotic_Catastrophe: level 1 if (CDK1 or CDK2) and DSB_SSB and RS; otherwise 0
   inputs: CDK1 (activates), RS (activates), CDK2 (activates), DSB_SSB (activates)
- NFkB: level 1 if active inputs are exactly {NLK}; level 1 if active inputs are exactly {GSK3B}; level 1 if active inputs are exactly {GSK3B, NLK}; level 1 if active inputs are exactly {AKT}; level 1 if active inputs are exactly {AKT, NLK}; level 1 if active inputs are exactly {AKT, GSK3B}; level 1 if active inputs are exactly {AKT, GSK3B, NLK}; otherwise 0
   inputs: CHUK (inhibits), NLK (activates), IkB (inhibits), AKT (activates), GSK3B (activates)
- LEF1: level 1 if active inputs are exactly {bCAT}; level 1 if active inputs are exactly {SMAD4}; level 1 if active inputs are exactly {SMAD4, bCAT}; otherwise 0
   inputs: bCAT (activates), NLK (inhibits), SMAD4 (activates)
- Survival: level 1 if active inputs are exactly {LEF1}; level 1 if active inputs are exactly {NFkB}; level 1 if active inputs are exactly {BCL2}; level 1 if active inputs are exactly {NFkB, LEF1}; level 1 if active inputs are exactly {BCL2, LEF1}; level 1 if active inputs are exactly {BCL2, NFkB}; level 1 if active inputs are exactly {BCL2, NFkB, LEF1}; otherwise 0
   inputs: NFkB (activates), BCL2 (activates), LEF1 (activates)
- RAS: level 1 if SOS1 or RAS or FGFR or EGFR; otherwise 0
   inputs: FGFR (activates), SOS1 (activates), EGFR (activates), RAS (activates)
- EGFR: level 1 if active inputs are exactly {EGF}; otherwise 0
   inputs: ERK_1_2 (inhibits), EGF (activates)
- SOS1: level 1 if active inputs are exactly {IL6}; otherwise 0
   inputs: IL6 (activates)
- BRAF: level 1 if active inputs are exactly {RAS}; level 1 if active inputs are exactly {RAS, BRAF}; otherwise 0
   inputs: ERK_1_2 (inhibits), BRAF (activates), RAS (activates)
- ERK_1_2: level 1 if active inputs are exactly {MEK_1_2}; otherwise 0
   inputs: p38 (inhibits), MEK_1_2 (activates)
- MEK_1_2: level 1 if active inputs are exactly {BRAF}; otherwise 0
   inputs: BRAF (activates)
- p38: level 1 if active inputs are exactly {MEK_1_2, TAK1, DSB_SSB}; otherwise 0
   inputs: TAK1 (activates), MEK_1_2 (activates), TP53 (inhibits), DSB_SSB (activates)
- TP53: level 1 if active inputs are exactly {CHEK1, CHEK2}; otherwise 0
   inputs: CHEK2 (activates), AKT (inhibits), CHEK1 (activates)
- TAK1: level 1 if active inputs are exactly {TRAF6}; level 1 if active inputs are exactly {Wnt}; level 1 if active inputs are exactly {Wnt, TRAF6}; level 1 if active inputs are exactly {TGFb}; level 1 if active inputs are exactly {TGFb, TRAF6}; level 1 if active inputs are exactly {TGFb, Wnt}; level 1 if active inputs are exactly {TGFb, Wnt, TRAF6}; otherwise 0
   inputs: Wnt (activates), TRAF6 (activates), TGFb (activates)
- CHEK1: level 1 if active inputs are exactly {ATR}; otherwise 0
   inputs: PLK1 (inhibits), ATR (activates)
- MK2: level 1 if active inputs are exactly {p38}; otherwise 0
   inputs: p38 (activates)
- CDC25B_C: level 1 if active inputs are exactly {CDK1}; otherwise 0
   inputs: MK2 (inhibits), CDK1 (activates), CHEK1 (inhibits)
- CHEK2: level 1 if active inputs are exactly {ATM}; level 1 if active inputs are exactly {PLK1}; otherwise 0
   inputs: ATM (activates), PLK1 (activates)
- CDC25A: level 1 if active inputs are exactly {}; otherwise 0
   inputs: MK2 (inhibits), CHEK2 (inhibits), CHEK1 (inhibits)
- CDK4_6: level 1 if (STAT3 or MYC or p38 or LEF1) and not CHUK and not GSK3B; otherwise 0
   inputs: CHUK (inhibits), p38 (activates), STAT3 (activates), MYC (activates), LEF1 (activates), GSK3B (inhibits)
- MYC: level 1 if (ERK_1_2 or LEF1 or PLK1 or AKT or E2F1) and not SMAD4; otherwise 0
   inputs: E2F1 (activates), ERK_1_2 (activates), MYC (activates), PLK1 (activates), SMAD4 (inhibits), LEF1 (activates), AKT (activates)
- CDKN1A: level 1 if active inputs are exactly {SMAD4}; level 1 if active inputs are exactly {TP53}; level 1 if active inputs are exactly {TP53, SMAD4}; otherwise 0
   inputs: MYC (inhibits), SMAD4 (activates), TP53 (activates)
- JNK: level 1 if active inputs are exactly {Wnt}; level 1 if active inputs are exactly {TAK1}; level 1 if active inputs are exactly {TAK1, Wnt}; level 1 if active inputs are exactly {ERK_1_2}; level 1 if active inputs are exactly {ERK_1_2, Wnt}; level 1 if active inputs are exactly {ERK_1_2, TAK1}; level 1 if active inputs are exactly {ERK_1_2, TAK1, Wnt}; otherwise 0
   inputs: p38 (inhibits), Wnt (activates), TAK1 (activates), ERK_1_2 (activates)
- AKT: level 1 if active inputs are exactly {PI3K, MTORC2}; otherwise 0
   inputs: MTORC2 (activates), CASP3 (inhibits), PI3K (activates), TP53 (inhibits)
- MTORC1: level 1 if active inputs are exactly {AKT}; otherwise 0
   inputs: AKT (activates)
- p21: level 1 if active inputs are exactly {TP53}; otherwise 0
   inputs: MYC (inhibits), TP53 (activates), AKT (inhibits)
- GSK3B: level 1 if active inputs are exactly {}; otherwise 0
   inputs: p38 (inhibits), AKT (inhibits)
- CHUK: level 1 if active inputs are exactly {AKT}; otherwise 0
   inputs: TAK1 (inhibits), AKT (activates)
- STAT3: level 1 if active inputs are exactly {JAK}; level 1 if active inputs are exactly {MTORC1}; level 1 if active inputs are exactly {MTORC1, JAK}; level 1 if active inputs are exactly {JNK}; level 1 if active inputs are exactly {JNK, JAK}; level 1 if active inputs are exactly {JNK, MTORC1}; level 1 if active inputs are exactly {JNK, MTORC1, JAK}; level 1 if active inputs are exactly {TGFb}; level 1 if active inputs are exactly {TGFb, JAK}; level 1 if active inputs are exactly {TGFb, MTORC1}; level 1 if active inputs are exactly {TGFb, MTORC1, JAK}; level 1 if active inputs are exactly {TGFb, JNK}; level 1 if active inputs are exactly {TGFb, JNK, JAK}; level 1 if active inputs are exactly {TGFb, JNK, MTORC1}; level 1 if active inputs are exactly {TGFb, JNK, MTORC1, JAK}; otherwise 0
   inputs: MTORC1 (activates), JNK (activates), TGFb (activates), PTPN1 (inhibits), JAK (activates)
- S6: level 1 if active inputs are exactly {MTORC1}; otherwise 0
   inputs: MTORC1 (activates)
- PI3K: level 1 if active inputs are exactly {IFNAR}; level 1 if active inputs are exactly {EGFR}; level 1 if active inputs are exactly {EGFR, IFNAR}; level 1 if active inputs are exactly {RAS}; level 1 if active inputs are exactly {TGFb}; level 1 if active inputs are exactly {RAS, IFNAR}; level 1 if active inputs are exactly {RAS, EGFR}; level 1 if active inputs are exactly {RAS, EGFR, IFNAR}; level 1 if active inputs are exactly {TGFb, IFNAR}; level 1 if active inputs are exactly {TGFb, EGFR}; level 1 if active inputs are exactly {TGFb, EGFR, IFNAR}; level 1 if active inputs are exactly {TGFb, RAS}; level 1 if active inputs are exactly {TGFb, RAS, IFNAR}; level 1 if active inputs are exactly {TGFb, RAS, EGFR}; level 1 if active inputs are exactly {TGFb, RAS, EGFR, IFNAR}; otherwise 0
   inputs: TGFb (activates), EGFR (activates), RAS (activates), IFNAR (activates)
- MTORC2: level 1 if active inputs are exactly {PI3K}; otherwise 0
   inputs: S6 (inhibits), PI3K (activates)
- IFNAR: level 1 if active inputs are exactly {IFNA}; otherwise 0
   inputs: IFNA (activates)
- NLK: level 1 if active inputs are exactly {TAK1}; otherwise 0
   inputs: TAK1 (activates)
- IkB: level 1 if active inputs are exactly {}; level 1 if active inputs are exactly {IkB}; level 1 if active inputs are exactly {CASP3}; level 1 if active inputs are exactly {CASP3, IkB}; level 1 if active inputs are exactly {CASP3, IkB, IKK}; otherwise 0
   inputs: CASP3 (activates), IkB (activates), IKK (inhibits)
- CASP8: level 1 if active inputs are exactly {FADD}; otherwise 0
   inputs: FADD (activates)
- TRAF6: level 1 if active inputs are exactly {IRAK4}; level 1 if active inputs are exactly {TNF}; level 1 if active inputs are exactly {TNF, IRAK4}; otherwise 0
   inputs: TNF (activates), IRAK4 (activates)
- SMAD4: level 1 if active inputs are exactly {ERK_1_2}; level 1 if active inputs are exactly {TGFb}; level 1 if active inputs are exactly {TGFb, ERK_1_2}; otherwise 0
   inputs: ERK_1_2 (activates), PDK1 (inhibits), TGFb (activates)
- CDC6: level 1 if BRAF and MYC and not PLK1; otherwise 0
   inputs: MYC (activates), BRAF (activates), PLK1 (inhibits), RAS (activates)
- bCAT: level 1 if active inputs are exactly {Wnt}; otherwise 0
   inputs: Wnt (activates), APC (inhibits), GSK3B (inhibits)
- JUN: level 1 if active inputs are exactly {JNK}; level 1 if active inputs are exactly {ERK_1_2}; level 1 if active inputs are exactly {ERK_1_2, JNK}; otherwise 0
   inputs: JNK (activates), ERK_1_2 (activates), GSK3B (inhibits)
- IRAK4: level 1 if active inputs are exactly {MYD88}; otherwise 0
   inputs: MYD88 (activates)
- IKK: level 1 if active inputs are exactly {TAK1}; otherwise 0
   inputs: TAK1 (activates)
- JAK: level 1 if active inputs are exactly {IL6}; level 1 if active inputs are exactly {IFNAR}; level 1 if active inputs are exactly {IFNAR, IL6}; otherwise 0
   inputs: IL6 (activates), IFNAR (activates)
- PTPN1: level 1 if active inputs are exactly {EGFR}; otherwise 0
   inputs: EGFR (activates)
- BCL2L11: level 1 if active inputs are exactly {FOXO1}; otherwise 0
   inputs: FOXO1 (activates)
- FOXO1: level 1 if active inputs are exactly {}; otherwise 0
   inputs: IKK (inhibits), AKT (inhibits)
- FADD: level 1 if active inputs are exactly {TNF}; otherwise 0
   inputs: TNF (activates)
- PDK1: level 1 if active inputs are exactly {PI3K}; otherwise 0
   inputs: PI3K (activates)
- MYD88: level 1 if active inputs are exactly {IL1R1}; otherwise 0
   inputs: IL1R1 (activates)
- DNA_repair: level 1 if active inputs are exactly {TP53}; otherwise 0
   inputs: TP53 (activates)
- PLK1: otherwise 0
   inputs: MK2 (activates)
- PKMYT1: level 1 if active inputs are exactly {JNK}; otherwise 0
   inputs: JNK (activates), PLK1 (inhibits)
- Wee1: level 1 if CDC25A and not CDK1 and not PLK1; otherwise 0
   inputs: CDC25A (activates), CDK1 (inhibits), PLK1 (inhibits)
- pRB: level 1 if not CDK4_6; otherwise 0
   inputs: CDK4_6 (inhibits)
- E2F1: level 1 if not pRB and (E2F1 or MYC); otherwise 0
   inputs: E2F1 (activates), MYC (activates), pRB (inhibits)